RHEA:35319: octadecanoyl-CoA + malonyl-CoA + H(+) = 3-oxoeicosanoyl-CoA + CO2 + CoA

Left side:
- octadecanoyl-CoA [stearoyl-CoA(4−)]: CHEBI:57394; formula C39H66N7O17P3S, charge -4; SMILES CCCCCCCCCCCCCCCCCC(=O)SCCNC(=O)CCNC(=O)[C@H](O)C(C)(C)COP(=O)([O-])OP(=O)([O-])OC[C@H]1O[C@@H](n2cnc3c(N)ncnc32)[C@H](O)[C@@H]1OP(=O)([O-])[O-]
- malonyl-CoA [malonyl-CoA(5−)]: CHEBI:57384; formula C24H33N7O19P3S, charge -5; SMILES CC(C)(COP(=O)([O-])OP(=O)([O-])OC[C@H]1O[C@@H](n2cnc3c(N)ncnc32)[C@H](O)[C@@H]1OP(=O)([O-])[O-])[C@@H](O)C(=O)NCCC(=O)NCCSC(=O)CC(=O)[O-]
- H(+) [hydron]: CHEBI:15378; formula H, charge 1; SMILES [H+]
Right side:
- 3-oxoeicosanoyl-CoA [3-oxoicosanoyl-CoA(4−)]: CHEBI:65115; formula C41H68N7O18P3S, charge -4; SMILES CCCCCCCCCCCCCCCCCC(=O)CC(=O)SCCNC(=O)CCNC(=O)[C@H](O)C(C)(C)COP(=O)([O-])OP(=O)([O-])OC[C@H]1O[C@@H](n2cnc3c(N)ncnc32)[C@H](O)[C@@H]1OP(=O)([O-])[O-]
- CO2 [carbon dioxide]: CHEBI:16526; formula CO2, charge 0; SMILES O=C=O
- CoA [coenzyme A(4−)]: CHEBI:57287; formula C21H32N7O16P3S, charge -4; SMILES CC(C)(COP(=O)([O-])OP(=O)([O-])OC[C@H]1O[C@@H](n2cnc3c(N)ncnc32)[C@H](O)[C@@H]1OP(=O)([O-])[O-])[C@@H](O)C(=O)NCCC(=O)NCCS
Reaction SMILES (left to right): CCCCCCCCCCCCCCCCCC(=O)SCCNC(=O)CCNC(=O)[C@H](O)C(C)(C)COP(=O)([O-])OP(=O)([O-])OC[C@H]1O[C@@H](N2C=NC3=C2N=CN=C3N)[C@H](O)[C@@H]1OP(=O)([O-])[O-].CC(C)(COP(=O)([O-])OP(=O)([O-])OC[C@H]1O[C@@H](N2C=NC3=C2N=CN=C3N)[C@H](O)[C@@H]1OP(=O)([O-])[O-])[C@@H](O)C(=O)NCCC(=O)NCCSC(=O)CC(=O)[O-].[H+]>>CCCCCCCCCCCCCCCCCC(=O)CC(=O)SCCNC(=O)CCNC(=O)[C@H](O)C(C)(C)COP(=O)([O-])OP(=O)([O-])OC[C@H]1O[C@@H](N2C=NC3=C2N=CN=C3N)[C@H](O)[C@@H]1OP(=O)([O-])[O-].O=C=O.CC(C)(COP(=O)([O-])OP(=O)([O-])OC[C@H]1O[C@@H](N2C=NC3=C2N=CN=C3N)[C@H](O)[C@@H]1OP(=O)([O-])[O-])[C@@H](O)C(=O)NCCC(=O)NCCS
Status: approved, chemically balanced.
Specific form of: a long-chain fatty acyl-CoA + malonyl-CoA + H(+) = a long-chain 3-oxo-fatty acyl-CoA + CO2 + CoA (RHEA:87635)

Enzymes curated in Swiss-Prot (9 proteins, 5 organisms):
- Homo sapiens (Human): ELOVL7, Very long chain fatty acid elongase 7 (A1L3X0; physiological direction left-to-right; experimental; PMID:20937905, PMID:21959040, PMID:34117479); ELOVL1, Very long chain fatty acid elongase 1 (Q9BW60; physiological direction left-to-right; experimental; PMID:19575253, PMID:20937905); ELOVL3, Very long chain fatty acid elongase 3 (Q9HB03; physiological direction left-to-right; experimental; PMID:19575253, PMID:20937905)
- Saccharomyces cerevisiae (strain ATCC 204508 / S288c) (Baker's yeast): ELO2, Fatty acid elongase 2 (P25358; physiological direction left-to-right; experimental; PMID:17719544); ELO3, Fatty acid elongase 3 (P40319; physiological direction left-to-right; experimental; PMID:17719544)
- Bos taurus (Bovine): ELOVL7, Very long chain fatty acid elongase 7 (A0JNC4; physiological direction left-to-right; by similarity)
- Mus musculus (Mouse): Elovl3, Very long chain fatty acid elongase 3 (O35949; physiological direction left-to-right; by similarity); Elovl7, Very long chain fatty acid elongase 7 (Q9D2Y9; physiological direction left-to-right; by similarity)
- Rattus norvegicus (Rat): Elovl7, Very long chain fatty acid elongase 7 (D4ADY9; physiological direction left-to-right; by similarity)

Literature: PMID:20937905
